A human signalling or metabolic network element (an asterisk marks a variant)

[Definition]
Glutamate -> GRM1* -> GNAQ -> PLCB -> IP3 -> ITPR -> Ca2+

[Steps]
1. Glutamate (L-Glutamate) activates GRM1*.
2. GRM1* activates GNAQ.
3. GNAQ activates PLCB (PLCB1, PLCB2, PLCB3, PLCB4).
4. PLCB leads to IP3 (D-myo-Inositol 1, 4, 5-trisphosphate).
5. IP3 activates ITPR (ITPR1, ITPR2, ITPR3).
6. ITPR leads to Ca2+ (Calcium cation).

[Variants]
  2911v1 (GRM1*)  GRM1 mutation

[Metabolites]
  L-Glutamate (C00025)
  D-myo-Inositol 1,4,5-trisphosphate (C01245)
  Calcium cation (C00076)

[Genes]
  GRM1; glutamate metabotropic receptor 1 (GeneID 2911)
  GNAQ; G protein subunit alpha q (GeneID 2776)
  PLCB1; phospholipase C beta 1 (GeneID 23236)
  PLCB2; phospholipase C beta 2 (GeneID 5330)
  PLCB3; phospholipase C beta 3 (GeneID 5331)
  PLCB4; phospholipase C beta 4 (GeneID 5332)
  ITPR1; inositol 1,4,5-trisphosphate receptor type 1 (GeneID 3708)
  ITPR2; inositol 1,4,5-trisphosphate receptor type 2 (GeneID 3709)
  ITPR3; inositol 1,4,5-trisphosphate receptor type 3 (GeneID 3710)

This network is Mutation-activated GRM1 to mGluR1-TRPC3 signaling pathway.
KEGG network element N00954, Homo sapiens
Type: Variant

[Network maps]
  Spinocerebellar ataxia (nt06462)
  Pathways of neurodegeneration (nt06466)

[Pathways]
  Spinocerebellar ataxia (hsa05017)

[Diseases]
  Spinocerebellar ataxia (SCA) (H00063)

[References]
  Hisatsune C et al. Ca(2+) signaling and spinocerebellar ataxia. Biochim Biophys Acta Mol Cell Res 1865:1733-1744 (2018) doi:10.1016/j.bbamcr.2018.05.009
  Watson LM et al. Dominant Mutations in GRM1 Cause Spinocerebellar Ataxia Type 44. Am J Hum Genet 101:451-458 (2017) doi:10.1016/j.ajhg.2017.08.005
